Pathway figure: Potential role of mitochondrial apoptosis in aging of long-lived cells
Paper: Mitochondrial oxidative damage and apoptosis in age-related hearing loss. Shinichi Someya, et al. Mech Ageing Dev. ;131(0):480-486. PMC4086639, F2
Automatic matches of the figure's words to Homo sapiens gene names (unchecked): BAK1, TP53, BAX

Caption: Potential role of mitochondrial apoptosis in aging of long-lived cells. During aging, mitochondrial ROS production steadily increases, leading to DNA damage and the activation of a p53-mediated transcriptional response. p53 transcriptional targets include pro-apoptotic genes such as Bak and Bax. p53 also directly triggers mitochondrial apoptosis by binding to and promoting the oligomerization of pro-apoptotic Bak protein in the outer mitochondrial membrane. Chronic activation of this pathway is likely to negatively impact tissues dependent on non-regenerating long-lived cells, such as the cochlea, brain, and heart.
